Category: Placenta throughout pregnancy
Organism: Homo sapiens
Source: UniProt tissue, tissue

Members (3):
1. ACVR1C, CGB7, CGB8